# IL12B mutation
KEGG variant 3593v1, Homo sapiens
Type: Loss of function
Gene: IL12B  interleukin-12 subunit beta precursor

Variations:
* mutations; OmimVar: 161561

Networks:
* JAK-STAT signaling (nt06518)

Diseases:
* IFN-gamma/IL-12 axis (H00089)

References:
* Altare F et al. Inherited interleukin 12 deficiency in a child with bacille Calmette-Guerin and Salmonella enteritidis disseminated infection. J Clin Invest 102:2035-40 (1998) PMID:9854038
